A compound

[Properties]
  Formula: C28H40N7O18P3S
  Exact mass: 887.1363
  Mol weight: 887.64

[Reactions]
  Benzoyl-CoA + Oxygen + NADPH + H+ <=> this compound + NADP+ + H2O (R02449, EC 1.14.13.58)
  3 Malonyl-CoA + this compound <=> 4 CoA + 2,3',4,6-Tetrahydroxybenzophenone + 3 CO2 (R04709, EC 2.3.1.151)
  ATP + 3-Hydroxybenzoate + CoA <=> AMP + Diphosphate + this compound (R09589, EC 6.2.1.37)

The compound described above: 3-Hydroxybenzoyl-CoA
KEGG compound C05195

[Cross-references]
  PubChem: 7600
  ChEBI: 15484
  J-GLOBAL: J2.754.889J
